Acquisition of New Migratory Properties by Highly Differentiated CD4+CD28null T Lymphocytes in Rheumatoid Arthritis Disease
Acquisition of New Migratory Properties by Highly Differentiated CD4+CD28null T Lymphocytes in Rheumatoid Arthritis Disease. Beatriz Rioseras, et al. J Pers Med. 2021 Jul;11(7):594. PMC8306508, F5

KEGG pathways representation with the differentially expressed genes in CD4+CD28null T lymphocytes with respect to CD4+CD28+ T lymphocytes stand out with colour. (A) Leucocyte transendothelial migration pathway (hsa 04670 entry). (B) Regulation of actin cytoskeleton pathway (hsa 04810 entry). Log2 of the fold change extracted from migration array assays was calculated, and differentially expressed genes were represented in base of this value with a colour scale from dark red (upregulated genes in CD4+CD28null T lymphocytes) to dark blue (downregulated genes in CD4+CD28null T lymphocytes). Arrows mean activation. Dashed arrows mean indirect effect. Lines mean binding. Blunt end lines mean inhibition.

Automatic matches of the figure's words to Homo sapiens gene names (unchecked): VCL, ITGAL, LPA, F2R, F3, RHOA, RHOH, RAC1, THY1, ABI2, RAC2, CDC42, APC, VASP
Automatic matches of the figure's words to Mus musculus gene names (unchecked): Vcl, Itgal, pl, da, F2r, tp, F3, Das, ras, mc, Rhoa, Rhoh, Rac1, Thy1, Abi2, Rac2, Cdc42, Apc, Vasp
